EC 3.1.8.1: aryldialkylphosphatase (BRENDA) (part 3 of 28)
Reaction: An aryl dialkyl phosphate + H2O = dialkyl phosphate + an aryl alcohol

Reaction and mechanism:
- an aryl dialkyl phosphate + H2O = dialkyl phosphate + an aryl alcohol (catalytic mechanism); Agrobacterium tumefaciens, Loligo vulgaris [Jackson 2006, Blum 2006]
- an aryl dialkyl phosphate + H2O = dialkyl phosphate + an aryl alcohol (catalytic mechanism and active site structure, substrate docking mechanism); Brevundimonas diminuta [Grimsley 2005]
- an aryl dialkyl phosphate + H2O = dialkyl phosphate + an aryl alcohol (catalytic mechanism involving His134 and His115 as well as a Ca2+ ion, active site structure, overview); Homo sapiens [Harel 2004]
- an aryl dialkyl phosphate + H2O = dialkyl phosphate + an aryl alcohol (catalytic mechanism, the effects of substrate orientation on the mechanism of the enzyme, energetic parameters, overview); Agrobacterium tumefaciens [Jackson 2005]
- an aryl dialkyl phosphate + H2O = dialkyl phosphate + an aryl alcohol (catalytic reaction mechanism involving residue Asp269, and role of Asp270 for the catalytic function, molecular dynamics and modelling, overview. The reaction is supposed to proceed by a two-step addition-elimination (An + Dn) mechanism, which goes through a common pentavalent intermediate observed in phosphoryl transfer reactions. The first step is the activation of H2O by Asp269 and Glu53 to form a nucleophile hydroxide and a metastable pentavalent complex. Both the residues Asn168 and Asn224 help the leaving group leave through hydrogen bonds); Oryctolagus cuniculus [Zhang 2018a]
- an aryl dialkyl phosphate + H2O = dialkyl phosphate + an aryl alcohol (catalytic reaction with orpanophosphonates starts with cleavageof the P-O bond. Reaction proceeds through a displacement mechanism and generates a chiral product in situ with an inversion of stereochemical configuration at the phosphorous atom); Escherichia coli [Huang 2006]
- an aryl dialkyl phosphate + H2O = dialkyl phosphate + an aryl alcohol (enzyme-substrate complex structure analysis and reaction mechanism, the my-hydroxo bridge between the metal ions initiates the hydrolytic reaction, roles of alpha- and beta-metal ions, contribution of grouns-state destabilization to catalysis, overview, Michaelis complex, transition state, and product structure, overview); Agrobacterium tumefaciens [Jackson 2008]
- an aryl dialkyl phosphate + H2O = dialkyl phosphate + an aryl alcohol (hypothetic mechanism of C-P bond cleavage in methylphosphonic acid by recombinant His6-tagged OPH, overview); Homo sapiens [Lyagin 2016]
- an aryl dialkyl phosphate + H2O = dialkyl phosphate + an aryl alcohol (kinetics and mechanism); Flavobacterium sp., Brevundimonas diminuta [Efremenko 2001]
- an aryl dialkyl phosphate + H2O = dialkyl phosphate + an aryl alcohol (mechanism); Brevundimonas diminuta, Homo sapiens [Banzon 1995, Doorn 1999]
- an aryl dialkyl phosphate + H2O = dialkyl phosphate + an aryl alcohol (mechanism of hydrolysis of organophosphates by the bacterial phosphotriesterase, reaction modelling, kinetic model); Brevundimonas diminuta [Aubert 2004]
- an aryl dialkyl phosphate + H2O = dialkyl phosphate + an aryl alcohol (molecular details of the catalytic mechanism of h-PON1); Homo sapiens [Tripathy 2017]
- an aryl dialkyl phosphate + H2O = dialkyl phosphate + an aryl alcohol (no serine esterase); Homo sapiens [Sorenson 1995, Ahmed 2002]
- an aryl dialkyl phosphate + H2O = dialkyl phosphate + an aryl alcohol (reaction mechanism analysis, overview. The phosphoryl oxygen and one of the ester oxygens bind in a bidentate manner to the beta-metal allowing polarization of the phosphorus center. The bridging hydroxide attacks the phosphorus center forming a phosphorane-like transition state with delocalization of charge supported by coordination to the metal as well as the electronegative ester groups. Once the phosphorane species is formed, the pKa of the attacking OH group will be drastically reduced and the proton can be passed to Glu407. In the substrate-docked structure of Sb-PTE, the free oxygen of Glu407 is 4.0 A from the leaving group oxygen, which would enable transfer of the proton to the leaving group, facilitating the collapse of the phosphorane intermediate into products); Sphingobium sp. TCM1 [Bigley 2019]
- an aryl dialkyl phosphate + H2O = dialkyl phosphate + an aryl alcohol (reaction mechanism of lactonase activity and paraoxonase activity of the enzyme PON1, overview); Oryctolagus cuniculus [Blaha-Nelson 2017]
- an aryl dialkyl phosphate + H2O = dialkyl phosphate + an aryl alcohol (structure-function analysis, catalytic mechanism involving the residue His285, residues Leu69, His134, Phe222, and Cys284 are involved in substrate binding, Ca2+ is required for activity and is involved in the catalytic mechanism via coordinating residues Asp54, Asn168, Asn224, and Asp269); Homo sapiens [Yeung 2004]
- an aryl dialkyl phosphate + H2O = dialkyl phosphate + an aryl alcohol catalytic reaction mechanism involving residue Asp269, and role of Asp270 for the catalytic function, molecular dynamics and modelling, overview. The reaction is supposed to proceed by a two-step addition-elimination (An + Dn) mechanism, which goes through a common pentavalent intermediate observed in phosphoryl transfer reactions. The first step is the activation of H2O by Asp269 and Glu53 to form a nucleophile hydroxide and a metastable pentavalent complex. Both the residues Asn168 and Asn224 help the leaving group leave through hydrogen bonds; Oryctolagus cuniculus [Zhang 2018b]

Natural substrates and products:
- HDL-associated enzyme is a cardio- and vasoprotective enzyme; Homo sapiens [Bergmeier 2004]
- PON1 has a protective role e.g. against organophosphorous poisoning, but also against vascular diseases, PON1 has an anti-atherogenic activity; Homo sapiens [Rochu 2007a]
- PON1 hydrolyses esters, including organophosphates and lactones, and exhibits anti-atherogenic properties, the enzyme is associated to high-density-lipoprotein, bound together with the human phosphate binding protein; Homo sapiens [Renault 2006]
- PON1 hydrolyzes organophosphates, such as paraoxon, aromatic esters, for instance, phenyl acetate, and also lipid peroxidation products, and reduces the accumulation of them, PON1 prevents the acceleration of atherosclerosis, exhibits antioxidant ability, and assumes an antiatherogenic property. Negative correlation between the activity of PON1 and the level of lipid hydroperoxides in the rheumatoid arthritis patient group, overview; Homo sapiens [Isik 2007]
- PON1 is a high-density lipoprotein-associated enzyme capable of hydrolyzing diverse substrates from organophosphate toxins to oxidized phospholipids, PON1 is linked with both the prevention of organophosphate poisoning and inhibition of atherosclerosis initiated by oxidatively modified low-density lipoprotein, overview, phenotypic distribution of the enzyme in individuals of both sexes and different age, overview; Homo sapiens [Saruhan 2007]
- PON1 is a lipolactonase that associates with HDL-apolipoprotein A-I and thereby plays a role in the prevention of atherosclerosis; Homo sapiens [Gaidukov 2007]
- PON1 is involved in metabolism of oxidized lipid compounds; Homo sapiens [Costa 1999]
- PON1 is not able to prevent macrophage oxidative stress, however, is able to retard macrophage-induced low-density lipoprotein oxidation; Homo sapiens [Liu 2008]
- PON1 plays a key role in the protection of low density lipoproteins and high density lipoproteins from oxidation by hydrolyzing activated phospholipids and lipid peroxide products; Homo sapiens [Camuzcuoglu 2009a]
- high-density lipoprotein-associated paraoxonase possesses peroxidase-like activity that can contribute to the protective effect of paraoxonase against lipoprotein oxidation. The presence of paraoxonase in high-density lipoprotein may thus be a major contributor to the antiatherogenicity of this lipoprotein; Homo sapiens [Aviram 1998]
- improved degradation of organophosphorus pesticides by the engineered cell surface-expressed PON1 of transformeted strain JS444; Pseudomonas putida, Pseudomonas putida JS444 [Lei 2005]
- isozyme PON1 is effective at reducing the activity of phospholipid oxidation products; Homo sapiens [Ahmed 2003]
- isozyme PON2 has antioxidant properties, prevents low density lipoprotein lipid peroxidation and reverses the oxidation of mildly oxidized low density lipoproteins; Homo sapiens [Ng 2001]
- organophosphate hydrolase interacts with Ton components and is targeted to the membrane only in the presence of the ExbB/ExbD complex; Sphingobium fuliginis [Gudla 2019]
- phosphotriesterase from Sphingobium sp. TCM1 (Sb-PTE) possesses a rather broad substrate profile and is able to hydrolyze insecticides, plasticizers, and flame retardants that are not typically substrates for other enzymes of this class; Sphingobium sp. TCM1 [Bigley 2018]
- polymorphism of enzyme and implications; Homo sapiens [Costa 2003]
- polymorphisms allele frequency in relation to exposure of individuals to organophosphates, overview; Homo sapiens [Sirivarasai 2007]
- the active site of PON1 is characterized by two distinct binding regions, the hydrophobic binding site for arylesters/lactones and the paraoxon binding site for phosphotriesters; Homo sapiens [Hu 2009]
- the enzyme PON2 has antioxidant properties, prevents LDL lipid peroxidation, reverses the oxidation of mildly oxidized LDL, and inhibits the ability of mildly oxidized LDL to induce monocyte chemotaxis; Homo sapiens [Ng 2001]
- the enzyme associated to high-density lipoproteins HDL exhibits antioxidant function of particular physiological relevance, mechanism, compositional fluctuations of HDL effects the influence of the enzyme on cardiovascular risks, overview; Mus musculus [James 2004]
- the enzyme associated to high-density lipoproteins HDL exhibits antioxidant function of particular physiological relevance, mechanism, compositional fluctuations of HDL effects the influence of the enzyme on cardiovascular risks, overview, PON1 content is reduced in human ApoAI deficiency disease; Homo sapiens [James 2004]
- the enzyme carried by high-density lipoprotein, exerts a protective effect against oxidative damage of cells and lipoproteins, modulating the susceptibility of high-density lipoprotein to atherogenic modifications and has an anti-inflammatory role, low PON1 activity is a risk factor for cardiovascular disease; Homo sapiens [Kotani 2008]
- the enzyme depends on high-density lipoprotein HDL as carrier and site of action, PON1 acts as an antioxidant preventing low-density lipoprotein peroxidation, overview; Homo sapiens [Muacevic-Katanec 2007]
- the enzyme efficiently hydrolyzes organophosphorus nerve agents; Homo sapiens [Briseno-Roa 2006]
- the enzyme is important in detoxification of organophosphorus compounds, structure and applications of organophosphorus compounds, clinical evidence of PON1, overview; Homo sapiens [Costa 2005a]
- the enzyme is involved in detoxification of a broad range of organophosphorus pesticides and chemical warfare agents sarin and VX; Brevundimonas diminuta [Grimsley 2005]
- the enzyme is located on high-density lipoprotein and prevents low-density-lipoprotein and high-density-lipoprotein oxidation both in vivo and in vitro through hydrolysis of lipid peroxides, the risk of ischemic stroke is related to the genotype of PON1 192RQ polymorphisms, overview; Homo sapiens [Can Demirdoegen 2008]
- the overall substrate preference of cAMPP is methylphosphonates > ethylphosphonates >/= organophosphates; Homo sapiens [Hsu 2008]
- the phosphotriesterase-like lactonase enzyme is bifunctional showing lactonase (EC 3.1.1.81) and phosphotriesterase (EC 3.1.8.1 and 3.1.8.2) activities; Saccharolobus solfataricus [Del Giudice 2016]
- the serum paraoxonase family contains detoxifying and anti-atherosclerotic enzymes; Homo sapiens [Harel 2004]
- 3-[fluoro(methyl)phosphoryl]oxy-2,2-dimethylbutane + H2O -> ? (i.e. soman); Sphingobium fuliginis [Nakayama 2016]
- cadusafos + H2O -> O,O-diethylphosphorodithioate + phenol; Latilactobacillus sakei, Latilactobacillus sakei WCP904 [Haque 2018]
- chlorpyrifos + H2O -> O,O-diethylphosphorothioate + 3,5,6-trichloropyridin-2-ol; Latilactobacillus sakei, Latilactobacillus sakei WCP904 [Haque 2018]
- chlorpyrifos oxon + H2O -> diethyl phosphate + 3,5,6-trichloropyridin-2-ol; Homo sapiens [Tripathy 2017]
- coumaphos + H2O -> O,O-diethylphosphorothioate + 3-chloro-4-methylumbelliferone; Latilactobacillus sakei, Latilactobacillus sakei WCP904 [Haque 2018]
- cyclohexylmethylphosphonofluoridate + H2O -> ? (i.e. cyclosarin); Sphingobium fuliginis [Nakayama 2016]
- diazinon + H2O -> O,O-diethylphosphorothioate + ?; Latilactobacillus sakei, Latilactobacillus sakei WCP904 [Haque 2018]
- dichlorvos + H2O -> 2,2-dichloroethenol + dimethyl hydrogen phosphate; Agrobacterium tumefaciens [Ashani 2016]
- diethyl-paraoxon + H2O -> diethyl phosphate + 4-nitrophenol; Homo sapiens, Mycobacterium tuberculosis, Mycobacterium tuberculosis H37Rv, Mycobacterium tuberculosis ATCC 25618, Brevundimonas diminuta, Sphingobium fuliginis, Oryctolagus cuniculus, Saccharolobus solfataricus [Abulimite 2015, Tripathy 2017, Lyagin 2016, Zhang 2019, Bigley 2015, Nakayama 2016, Le 2015, Blaha-Nelson 2017, Bajaj 2015, Yun 2017, Jacquet 2017]
- diethyl-parathion + H2O -> diethyl thiophosphate + 4-nitrophenol; Latilactobacillus sakei, Sphingobium fuliginis, Saccharolobus solfataricus [Haque 2018, Nakayama 2016, Jacquet 2017]
- dimethyl-paraoxon + H2O -> dimethyl phosphate + 4-nitrophenol; Oryctolagus cuniculus, Homo sapiens, Saccharolobus solfataricus [Le 2015, Zhang 2018a, Aggarwal 2016, Jacquet 2017, Zhang 2018b]
- dimethyl-paraoxon + H2O -> dimethyl phosphate + 4-nitrophenol (fluorimetric detection on solid medium); Streptomyces griseus, Streptomyces phaeochromogenes, Nocardia asteroides, Pseudarthrobacter oxydans, Brevundimonas diminuta, Rhodococcus corynebacterioides, Streptomyces phaeochromogenes CCRC 10811, Pseudarthrobacter oxydans ATCC 14358, Pseudarthrobacter oxydans ATCC 14359, Nocardia asteroides ATCC 19296, Rhodococcus corynebacterioides ATCC 14898, Streptomyces griseus ATCC 39116 [Santillan 2016a, Santillan 2016b]
- dimethyl-parathion + H2O -> dimethyl thiophosphate + 4-nitrophenol; Latilactobacillus sakei, Sphingobium fuliginis, Brevundimonas diminuta, Saccharolobus solfataricus [Haque 2018, Gudla 2019, Parthasarathy 2016, Jacquet 2017]
- dyfonate + H2O -> O,O-diethylphosphorothioate + 2-isopropyl-6-methylpyrimidin-4-ol; Latilactobacillus sakei [Haque 2018]
- ethoprophos + H2O -> ?; Latilactobacillus sakei [Haque 2018]
- ethyl dimethylphosphoramidocyanidate + H2O -> ? (i.e. tabun); Sphingobium fuliginis [Nakayama 2016]
- fenamiphos + H2O -> ?; Latilactobacillus sakei [Haque 2018]
- methyl-parathion + H2O -> dimethyl thiophosphate + 4-nitrophenol; Agrobacterium tumefaciens [Ashani 2016]
- O,O-diethyl fluorophosphate + H2O -> diethylphosphate + fluoride (activity of EC 3.1.8.2); Pseudomonas sp. [Ashani 2016]
- O-ethyl-S-(2-diisopropylaminoethyl)methylphosphonothiolate + H2O -> ? (i.e. VX); Brevundimonas diminuta, Sphingobium fuliginis [Bigley 2015, Nakayama 2016]
- O-isobutyl-S-(2-diethylaminoethyl)methylphosphonothiolate + H2O -> ? (i.e. RVX, VR, or Russian VX); Sphingobium fuliginis [Nakayama 2016]
- O-isopropyl methylphosphonofluoridate + H2O -> ? (i.e. sarin); Sphingobium fuliginis [Nakayama 2016]
- paraoxon + H2O -> diethyl phosphate + 4-nitrophenol; Pseudomonas sp., Agrobacterium tumefaciens, Homo sapiens, Brevundimonas diminuta [Ashani 2016, Ponce-Ruiz 2017]
- parathion + H2O -> diethyl thiophosphate + 4-nitrophenol; Pseudomonas sp., Agrobacterium tumefaciens, Homo sapiens, Brevundimonas diminuta [Ashani 2016]
- SP-CMP + H2O -> ? (SP-CMP is the toxic SP enantiomer of a cyclosarin surrogate in which the fluoride leaving group is replaced by a coumarin derivative); Homo sapiens [Ashani 2016]
- tabun + H2O -> cyanophosphonic acid dimethylamide + ethanol; Pseudomonas sp. [Ashani 2016]

Substrates and products:
- OPH catalyzes hydrolysis of organophosphorus compounds, OPC15-20, to give phosphoric or alkylphosphonic acid derivatives, which is accompanied by a decrease in the pH of the reaction medium through release of two protons; Brevundimonas diminuta [Votchitseva 2006b]
- OPH is known to cleave the third ester linkage found in structurally diverse groups of organophosphorous compounds; Sphingobium fuliginis [Gudla 2019]
- PON1 is a high-density lipoprotein-associated enzyme capable of hydrolyzing diverse substrates from organophosphate toxins to oxidized phospholipids; Homo sapiens [Saruhan 2007]
- PON1 is associated to HDL and human phosphate-binding protein; Homo sapiens [Rochu 2007a]
- PON1 shows very good adaptability in assay development with different substrates, PON1 substrate exhibit many degrees of freedom in docking simulations. The relative chemiluminescent efficiency for the five acridinium esters ranks as the following descreasing order: unsubstituted, 2,4-dimethylphenoxy-, 4-methylphenoxy-, 4-tertbutylphenoxy-, and chloro-acridinium ester. Selfhydrolysis of the five acridinium esters in Tris-HCl buffer, at pH 7.5 and 25°C is insignificant during 22 min, but between 1.03% and 27.17% after 12 weeks; Homo sapiens [Abulimite 2015]
- a organophosphate-degrading enzyme; Saccharolobus solfataricus, Saccharolobus solfataricus MT-4 / DSM 5833 [Elias 2007]
- enzyme additionally displays L-homoserine lactonase activity, EC 3.1.1.81; Rhodococcus erythropolis, Rhodococcus ruber, Rhodococcus ruber AC-1513D, Rhodococcus erythropolis AC-1514D [Sirotkina 2014]
- enzyme substrate specificity analysis, optimization of the assay method, overview. Sb-PTE is capable of hydrolyzing a wide range of organophosphate triester substrates. Broensted analysis, P-O bond cleavage is rate limiting for kcat and kcat/Km for the dibutyl series of substrates tested. The enzyme must be able to effectively protonate the leaving group for efficient catalysis, but the lack of loss of activity at high pH is inconsistent with a separate general acid serving this role, unless it occurs after the rate-limiting step. The absence of a solvent viscosity effect and the magnitude of the 18O-isotope effects are consistent with nucleophilic attack of hydroxide as the rate-limiting step during the hydrolysis of substrates by this enzyme; Sphingobium sp. TCM1 [Bigley 2019]
- enzyme-HDL complex: interaction and structure analysis; Mus musculus, Homo sapiens [James 2004]
- human PON1 is a calcium-dependent promiscuous enzyme (phosphotriesterase, arylesterase and lactonase) with a wide range of substrates. Human PON1 is capable of hydrolyzing a broad range of organophosphorus compounds, including paraoxon, diisopropylfluorophosphate (DFP) and nerve agents such as sarin, soman and VX; Homo sapiens [Yun 2017]
- human paraoxonase 1 (h-PON1) can hydrolyze a variety of substrates. Interaction of recombinant PON1 proteins with lactones, overview; Homo sapiens [Aggarwal 2016]
- is resistant to chlorpyrifos; Homo sapiens [Otto 2010]
- molecular docking of substrates to wild-type and mutant enzymes using the crystal structure of PON1 (PDB ID 3SRG with resolution 2.19 A), overview. The enzyme also shows arylesterase activity (EC 3.1.1.2) with phenyl acetate as substrate; Oryctolagus cuniculus [Le 2015]
- multiple reaction products from the hydrolysis of chiral and prochiral organophosphate substrates, substrate specificity and differential hydrolysis of the prochiral substituents, analysis of the enantioselectivity, overview; Sphingobium sp. TCM1 [Bigley 2018]
- no activity with chlorpyrifos oxon and diazoxon; Homo sapiens [Draganov 2005]
- no activity with dimefox, parathion, methyl parathion, and diisopropyl fluorophosphate, assay method evaluation of analogues with fluorescent leaving groups for screening and selection of the enzyme that efficiently hydrolyzes organophosphorus nerve agents, overview; Homo sapiens [Briseno-Roa 2006]
- no activity with p-nitrophenyl acetate; Mus musculus [Huang 1994]
- no hydrolysis: ethyl parathion. The enzyme also shows activity of 1,4-lactonase (EC 3.1.1.25) and arylesterase (EC 3.1.1.2); Sulfolobus islandicus [Hiblot 2012a]
- overview on substrate specificity; Flavobacterium sp., Brevundimonas diminuta [Efremenko 2001]
- reactions are performed with soluble recombinant enzyme in solution or immobilized recombinant enzyme in calcium alginate gel; Sphingobium fuliginis [Nakayama 2016]
- recombinant human paraoxoanase 1 cannot hydrolyze dimethyl paraoxon even at higher concentrations used; Homo sapiens [Valiyaveettil 2011b]

References:
[Aviram 1998] Aviram, M.; Rosenblatt, M.; Bisgaier, C.L.; Newton, R.S.; Primo-Parmo, S.L.; La Du, B.N. Paraoxonase inhibits high-density lipoprotein oxidation and preserves its functions. A possible peroxidative role for paraoxonase (1998), J. Clin. Invest., 101, 1581-1590.
[Huang 1994] Huang, Y.S.; Woods, L.; Sultatos, L.G. Solubilization and purification of A-esterase from mouse hepatic microsomes (1994), Biochem. Pharmacol., 48, 1273-1280.
[Efremenko 2001] Efremenko, E.N.; Sergeeva, V.S. Organophosphate hydrolase - an enzyme catalyzing degradation of phosphorus-containing toxins and pesticides (2001), Russ. Chem. Bull. (Translation of Izvestiya Akademii Nauk, Seriya Khimicheskaya), 50, 1826-1832.
[Ng 2001] Ng, C.J.; Wadleigh, D.J.; Gangopadhyay, A.; Hama, S.; Grijalva, V.R.; Navab, M.; Fogelman, A.M.; Reddy, S.T. Paraoxonase-2 is a ubiquitously expressed protein with antioxidant properties and is capable of preventing cell-mediated oxidative modification of low density lipoprotein (2001), J. Biol. Chem., 276, 44444-44449.
[Sorenson 1995] Sorenson, R.C.; Primo-Parmo, S.L.; Kuo, C.L.; Adkins, S.; Lockridge, O.; La Du, B.N. Reconsideration of the catalytic center and mechanism of mammalian paraoxonase/arylesterase (1995), Proc. Natl. Acad. Sci. USA, 92, 7187-7191.
[Costa 1999] Costa, L.G.; Li, W.F.; Richter, R.J.; Shih, D.M.; Lusis, A.; Furlong, C.E. The role of paraoxonase (PON1) in the detoxication of organophosphates and its human polymorphism (1999), Chem. Biol. Interact., 119-120, 429-438.
[Ahmed 2003] Ahmed, Z.; Babaei, S.; Maguire, G.F.; Draganov, D.; Kuksis, A.; La Du, B.N.; Connelly, P.W. Paraoxonase-1 reduces monocyte chemotaxis and adhesion to endothelial cells due to oxidation of palmitoyl, linoleoyl glycerophosphorylcholine (2003), Cardiovasc. Res., 57, 225-231.
[Ahmed 2002] Ahmed, Z.; Ravandi, A.; Maguire, G.F.; Emili, A.; Draganov, D.; La Du, B.N.; Kuksis, A.; Connelly, P.W. Multiple substrates for paraoxonase-1 during oxidation of phosphatidylcholine by peroxynitrite (2002), Biochem. Biophys. Res. Commun., 290, 391-396.
[Banzon 1995] Banzon, J.A.; Kuo, J.M.; Miles, B.W.; Fischer, D.R.; Stang, P.J.; Raushel, F.M. Mechanism-based inactivation of phosphotriesterase by reaction of a critical histidine with a ketene intermediate (1995), Biochemistry, 34, 743-749.
[Doorn 1999] Doorn, J.A.; Sorenson, R.C.; Billecke, S.S.; Hsu, C.; La Du, B.N. Evidence that several conserved histidine residues are required for hydrolytic activity of human paraoxonase/arylesterase (1999), Chem. Biol. Interact., 119-120, 235-241.
[Costa 2003] Costa, L.G.; Cole, T.B.; Furlong, C.E. Polymorphisms of paraoxonase (PON1) and their significance in clinical toxicology of organophosphates (2003), J. Toxicol. Clin. Toxicol., 41, 37-45.
[Grimsley 2005] Grimsley, J.K.; Calamini, B.; Wild, J.R.; Mesecar, A.D. Structural and mutational studies of organophosphorus hydrolase reveal a cryptic and functional allosteric-binding site (2005), Arch. Biochem. Biophys., 442, 169-179.
[Aubert 2004] Aubert, S.D.; Li, Y.; Raushel, F.M. Mechanism for the hydrolysis of organophosphates by the bacterial phosphotriesterase (2004), Biochemistry, 43, 5707-5715.
[Yeung 2004] Yeung, D.T.; Josse, D.; Nicholson, J.D.; Khanal, A.; McAndrew, C.W.; Bahnson, B.J.; Lenz, D.E.; Cerasoli, D.M. Structure/function analyses of human serum paraoxonase (HuPON1) mutants designed from a DFPase-like homology model (2004), Biochim. Biophys. Acta, 1702, 67-77.
[Lei 2005] Lei, Y.; Mulchandani, A.; Chen, W. Improved degradation of organophosphorus nerve agents and p-nitrophenol by Pseudomonas putida JS444 with surface-expressed organophosphorus hydrolase (2005), Biotechnol. Prog., 21, 678-681.
[Bergmeier 2004] Bergmeier, C.; Siekmeier, R.; Gross, W. Distribution spectrum of paraoxonase activity in HDL fractions (2004), Clin. Chem., 50, 2309-2315.
[Costa 2005a] Costa, L.G.; Cole, T.B.; Vitalone, A.; Furlong, C.E. Measurement of paraoxonase (PON1) status as a potential biomarker of susceptibility to organophosphate toxicity (2005), Clin. Chim. Acta, 352, 37-47.
[James 2004] James, R.W.; Deakin, S.P. The importance of high-density lipoproteins for paraoxonase-1 secretion, stability, and activity (2004), Free Radic. Biol. Med., 37, 1986-1994.
[Draganov 2005] Draganov, D.I.; Teiber, J.F.; Speelman, A.; Osawa, Y.; Sunahara, R.; La Du, B.N. Human paraoxonases (PON1, PON2, and PON3) are lactonases with overlapping and distinct substrate specificities (2005), J. Lipid Res., 46, 1239-1247.
[Briseno-Roa 2006] Briseno-Roa, L.; Hill, J.; Notman, S.; Sellers, D.; Smith, A.P.; Timperley, C.M.; Wetherell, J.; Williams, N.H.; Williams, G.R.; Fersht, A.R.; Griffiths, A.D. Analogues with fluorescent leaving groups for screening and selection of enzymes that efficiently hydrolyze organophosphorus nerve agents (2006), J. Med. Chem., 49, 246-255.
[Harel 2004] Harel, M.; Aharoni, A.; Gaidukov, L.; Brumshtein, B.; Khersonsky, O.; Meged, R.; Dvir, H.; Ravelli, R.B.G.; McCarthy, A.; Toker, L.; Silman, I.; Sussman, J.L.; Tawfik, D.S. Structure and evolution of the serum paraoxonase family of detoxifying and anti-atherosclerotic enzymes (2004), Nat. Struct. Mol. Biol., 11, 412-419.
[Jackson 2005] Jackson, C.J.; Liu, J.W.; Coote, M.L.; Ollis, D.L. The effects of substrate orientation on the mechanism of a phosphotriesterase (2005), Org. Biomol. Chem., 3, 4343-4350.
[Elias 2007] Elias, M.; Dupuy, J.; Merone, L.; Lecomte, C.; Rossi, M.; Masson, P.; Manco, G.; Chabriere, E. Crystallization and preliminary X-ray diffraction analysis of the hyperthermophilic Sulfolobus solfataricus phosphotriesterase (2007), Acta Crystallogr. Sect. F, 63, 553-555.
[Saruhan 2007] Saruhan, E.; Olgun, A.; Oztuerk, K.; Akman, S.; Erbil, M.K. Age-related paraoxonase activity changes in Turkish population (2007), Ann. N. Y. Acad. Sci., 1100, 218-222.
[Muacevic-Katanec 2007] Muacevic-Katanec, D.; Bradamante, V.; Poljicanin, T.; Reiner, Z.; Babic, Z.; Simeon-Rudolf, V.; Katanec, D. Clinical study on the effect of simvastatin on paraoxonase activity (2007), Arzneimittelforschung, 57, 647-653.
[Jackson 2006] Jackson, C.J.; Carr, P.D.; Kim, H.K.; Liu, J.W.; Herrald, P.; Mitic, N.; Schenk, G.; Smith, C.A.; Ollis, D.L. Anomalous scattering analysis of Agrobacterium radiobacter phosphotriesterase: the prominent role of iron in the heterobinuclear active site (2006), Biochem. J., 397, 501-508.
[Rochu 2007a] Rochu, D.; Chabriere, E.; Renault, F.; Elias, M.; Clery-Barraud, C.; Masson, P. Stabilization of the active form(s) of human paraoxonase by human phosphate-binding protein (2007), Biochem. Soc. Trans., 35, 1616-1620.
[Sirivarasai 2007] Sirivarasai, J.; Kaojarern, S.; Yoovathaworn, K.; Sura, T. Paraoxonase (PON1) polymorphism and activity as the determinants of sensitivity to organophosphates in human subjects (2007), Chem. Biol. Interact., 168, 184-192.
[Can Demirdoegen 2008] Can Demirdoegen, B.; Tuerkanoglu, A.; Bek, S.; Sanisoglu, Y.; Demirkaya, S.; Vural, O.; Arinc, E.; Adali, O. Paraoxonase/arylesterase ratio, PON1 192Q/R polymorphism and PON1 status are associated with increased risk of ischemic stroke (2008), Clin. Biochem., 41, 1-9.
[Isik 2007] Isik, A.; Koca, S.S.; Ustundag, B.; Celik, H.; Yildirim, A. Paraoxonase and arylesterase levels in rheumatoid arthritis (2007), Clin. Rheumatol., 26, 342-348.
[Blum 2006] Blum, M.M.; Loehr, F.; Richardt, A.; Rueterjans, H.; Chen, J.C. Binding of a designed substrate analogue to diisopropyl fluorophosphatase: implications for the phosphotriesterase mechanism (2006), J. Am. Chem. Soc., 128, 12750-12757.
[Renault 2006] Renault, F.; Chabriere, E.; Andrieu, J.; Dublet, B.; Masson, P.; Rochu, D. Tandem purification of two HDL-associated partner proteins in human plasma, paraoxonase (PON1) and phosphate binding protein (HPBP) using hydroxyapatite chromatography (2006), J. Chromatogr. B, 836, 15-21.
[Gaidukov 2007] Gaidukov, L.; Tawfik, D.S. The development of human sera tests for HDL-bound serum PON1 and its lipolactonase activity (2007), J. Lipid Res., 48, 1637-1646.
[Jackson 2008] Jackson, C.J.; Foo, J.L.; Kim, H.K.; Carr, P.D.; Liu, J.W.; Salem, G.; Ollis, D.L. In crystallo capture of a Michaelis complex and product-binding modes of a bacterial phosphotriesterase (2008), J. Mol. Biol., 375, 1189-1196.
[Votchitseva 2006b] Votchitseva, Y.A.; Efremenko, E.N.; Varfolomeyev, S.D. Insertion of an unnatural amino acid into the protein structure: preparation and properties of 3-fluorotyrosine-containing organophosphate hydrolase (2006), Russ. Chem. Bull., 55, 369-374.
[Huang 2006] Huang, L.F.; Su, B.; Jao, S.C.; Liu, K.T.; Li, W.S. Aminopeptidase P mediated detoxification of organophosphonate analogues of sarin: mechanistic and stereochemical study at the phosphorus atom of the substrate (2006), Chembiochem, 7, 506-514.
[Kotani 2008] Kotani, K.; Kimura, S.; Tsuzaki, K.; Sakane, N.; Komada, I.; Schulze, J.; Gugliucci, A. Reduced paraoxonase 1/arylesterase activity and its post-therapeutic increase in obstructive sleep apnea syndrome: A preliminary study (2008), Clin. Chim. Acta, 395, 184-185.
[Liu 2008] Liu, Y.; Mackness, B.; Mackness, M. Comparison of the ability of paraoxonases 1 and 3 to attenuate the in vitro oxidation of low-density lipoprotein and reduce macrophage oxidative stress (2008), Free Radic. Biol. Med., 45, 743-748.
[Camuzcuoglu 2009a] Camuzcuoglu, H.; Arioz, D.T.; Toy, H.; Kurt, S.; Celik, H.; Erel, O. Serum paraoxonase and arylesterase activities in patients with epithelial ovarian cancer (2009), Gynecol. Oncol., 112, 481-485.
[Hu 2009] Hu, X.; Jiang, X.; Lenz, D.E.; Cerasoli, D.M.; Wallqvist, A. In silico analyses of substrate interactions with human serum paraoxonase 1 (2009), Proteins, 75, 486-498.
[Hsu 2008] Hsu, Y.T.; Su, C.Y.; Du, H.C.; Jao, S.C.; Li, W.S. Evaluation of organophosphorus chemicals-degrading enzymes: a comparison of Escherichia coli and human cytosolic aminopeptidase P (2008), Chem. Biodivers., 5, 1401-1411.
[Otto 2010] Otto, T.C.; Kasten, S.A.; Kovaleva, E.; Liu, Z.; Buchman, G.; Tolosa, M.; Davis, D.; Smith, J.R.; Balcerzak, R.; Lenz, D.E.; Cerasoli, D.M. Purification and characterization of functional human paraoxonase-1 expressed in Trichoplusia ni larvae (2010), Chem. Biol. Interact., 187, 388-392.
[Valiyaveettil 2011b] Valiyaveettil, M.; Alamneh, Y.; Biggemann, L.; Soojhawon, I.; Farag, H.A.; Agrawal, P.; Doctor, B.P.; Nambiar, M.P. In vitro efficacy of paraoxonase 1 from multiple sources against various organophosphates (2011), Toxicol. In Vitro, 25, 905-913.
[Hiblot 2012a] Hiblot, J.; Gotthard, G.; Chabriere, E.; Elias, M. Structural and enzymatic characterization of the lactonase SisLac from Sulfolobus islandicus (2012), PLoS One, 7, e47028.
[Sirotkina 2014] Sirotkina, M.; Efremenko, E.N. Rhodococcus lactonase with organophosphate hydrolase (OPH) activity and His6-tagged OPH with lactonase activity: evolutionary proximity of the enzymes and new possibilities in their application (2014), Appl. Microbiol. Biotechnol., 98, 2647-2656.
[Abulimite 2015] Abulimite, Z.; Mu, X.; Xiao, S.; Liu, M.; Li, Q.; Chen, G. New chemiluminescent substrates of paraoxonase 1 with improved specificity synthesis and properties (2015), Appl. Biochem. Biotechnol., 176, 301-316 .
[Tripathy 2017] Tripathy, R.K.; Aggarwal, G.; Bajaj, P.; Kathuria, D.; Bharatam, P.V.; Pande, A.H. Towards understanding the catalytic mechanism of human paraoxonase 1 experimental and in silico mutagenesis studies (2017), Appl. Biochem. Biotechnol., 182, 1642-1662 .
[Haque 2018] Haque, M.; Hong, S.; Hwang, C.; Kim, S.; Cho, K. Cloning of an organophosphorus hydrolase (opdD) gene of Lactobacillus sakei WCP904 isolated from chlorpyrifos-impregnated kimchi and hydrolysis activities of its gene product for organophosphorus pesticides (2018), Appl. Biol. Chem., 61, 643-651 .
[Lyagin 2016] Lyagin, I.V.; Andrianova, M.S.; Efremenko, E.N. Extensive hydrolysis of phosphonates as unexpected behaviour of the known His6-organophosphorus hydrolase (2016), Appl. Microbiol. Biotechnol., 100, 5829-5838 .
[Zhang 2019] Zhang, L.; Wang, H.; Liu, X.; Zhou, W.; Rao, Z. The crystal structure of the phosphotriesterase from M. tuberculosis, another member of phosphotriesterase-like lactonase family (2019), Biochem. Biophys. Res. Commun., 510, 224-229 .
[Bigley 2015] Bigley, A.N.; Mabanglo, M.F.; Harvey, S.P.; Raushel, F.M. Variants of phosphotriesterase for the enhanced detoxification of the chemical warfare agent VR (2015), Biochemistry, 54, 5502-5512 .
[Bigley 2018] Bigley, A.N.; Narindoshvili, T.; Xiang, D.F.; Raushel, F.M. Multiple reaction products from the hydrolysis of chiral and prochiral organophosphate substrates by the phosphotriesterase from Sphingobium sp. TCM1 (2018), Biochemistry, 57, 1842-1846 .
[Bigley 2019] Bigley, A.N.; Xiang, D.F.; Narindoshvili, T.; Burgert, C.W.; Hengge, A.C.; Raushel, F.M. Transition State Analysis of the Reaction Catalyzed by the Phosphotriesterase from Sphingobium sp. TCM1 (2019), Biochemistry, 58, 1246-1259 .
[Nakayama 2016] Nakayama, K.; Ohmori, T.; Ishikawa, S.; Iwata, N.; Seto, Y.; Kawahara, K. Expression of recombinant organophosphorus hydrolase in the original producer of the enzyme, Sphingobium fuliginis ATCC 27551 (2016), Biosci. Biotechnol. Biochem., 80, 1024-1026 .
[Del Giudice 2016] Del Giudice, I.; Coppolecchia, R.; Merone, L.; Porzio, E.; Carusone, T.M.; Mandrich, L.; Worek, F.; Manco, G. An efficient thermostable organophosphate hydrolase and its application in pesticide decontamination (2016), Biotechnol. Bioeng., 113, 724-734 .
[Ashani 2016] Ashani, Y.; Leader, H.; Aggarwal, N.; Silman, I.; Worek, F.; Sussman, J.L.; Goldsmith, M. Invitro evaluation of the catalytic activity of paraoxonases and phosphotriesterases predicts the enzyme circulatory levels required for invivo protection against organophosphate intoxications (2016), Chem. Biol. Interact., 259, 252-256 .
[Ponce-Ruiz 2017] Ponce-Ruiz, N.; Murillo-Gonzalez, F.E.; Rojas-Garcia, A.E.; Mackness, M.; Bernal-Hernandez, Y.Y.; Barron-Vivanco, B.S.; Gonzalez-Arias, C.A.; Medina-Diaz, I.M. Transcriptional regulation of human paraoxonase 1 by nuclear receptors (2017), Chem. Biol. Interact., 268, 77-84 .
[Le 2015] Le, Q.A.; Chang, R.; Kim, Y.H. Rational design of paraoxonase 1 (PON1) for the efficient hydrolysis of organophosphates (2015), Chem. Commun. (Camb.), 51, 14536-14539 .
[Gudla 2019] Gudla, R.; Konduru, G.V.; Adimurty, N.H.; Siddavattam, D. Organophosphate hydrolase interacts with Ton components and is targeted to the membrane only in the presence of the ExbB/ExbD complex (2019), FEBS Lett., 593, 581-593 .
[Santillan 2016a] Santillan, J.Y.; Dettorre, L.A.; Lewkowicz, E.S.; Iribarren, A.M. New and highly active microbial phosphotriesterase sources (2016), FEMS Microbiol. Lett., 363, fnw276.
[Blaha-Nelson 2017] Blaha-Nelson, D.; Krueger, D.M.; Szeler, K.; Ben-David, M.; Kamerlin, S.C. Active site hydrophobicity and the convergent evolution of paraoxonase activity in structurally divergent enzymes the case of serum paraoxonase 1 (2017), J. Am. Chem. Soc., 139, 1155-1167 .
[Parthasarathy 2016] Parthasarathy, S.; Parapatla, H.; Nandavaram, A.; Palmer, T.; Siddavattam, D. Organophosphate hydrolase is a lipoprotein and interacts with Pi-specific transport system to facilitate growth of Brevundimonas diminuta using OP insecticide as source of Phosphate (2016), J. Biol. Chem., 291, 7774-7785 .
[Zhang 2018a] Zhang, H.; Yang, L.; Ma, Y.Y.; Zhu, C.; Lin, S.; Liao, R.Z. Theoretical studies on catalysis mechanisms of serum paraoxonase 1 and phosphotriesterase diisopropyl fluorophosphatase suggest the alteration of substrate preference from paraoxonase to DFP (2018), Molecules, 23, 1660.
[Aggarwal 2016] Aggarwal, G.; Prajapati, R.; Tripathy, R.K.; Bajaj, P.; Iyengar, A.R.; Sangamwar, A.T.; Pande, A.H. Toward understanding the catalytic mechanism of human paraoxonase 1 site-specific mutagenesis at position 192 (2016), PLoS ONE, 11, e0147999 .
[Bajaj 2015] Bajaj, P.; Tripathy, R.K.; Aggarwal, G.; Pande, A.H. Expression and purification of biologically active recombinant human paraoxonase 1 from inclusion bodies of Escherichia coli (2015), Protein Expr. Purif., 115, 95-101 .
[Yun 2017] Yun, H.; Yu, J.; Kim, S.; Lee, N.; Lee, J.; Lee, S.; Kim, N.D.; Yu, C.; Rho, J. Expression and purification of biologically active recombinant human paraoxonase 1 from a Drosophila S2 stable cell line (2017), Protein Expr. Purif., 131, 34-41 .
[Jacquet 2017] Jacquet, P.; Hiblot, J.; Daude, D.; Bergonzi, C.; Gotthard, G.; Armstrong, N.; Chabriere, E.; Elias, M. Rational engineering of a native hyperthermostable lactonase into a broad spectrum phosphotriesterase (2017), Sci. Rep., 7, 16745 .
[Santillan 2016b] Santillan, J.Y.; Dettorre, L.A.; Lewkowicz, E.S.; Iribarren, A.M. New and highly active microbial phosphotriesterase sources (2016), FEMS Microbiol. Lett., 363, fnw276 .
[Zhang 2018b] Zhang, H.; Yang, L.; Ma, Y.Y.; Zhu, C.; Lin, S.; Liao, R.Z. Theoretical studies on catalysis mechanisms of serum paraoxonase 1 and phosphotriesterase diisopropyl fluorophosphatase suggest the alteration of substrate preference from paraoxonase to DFP (2018), Molecules, 23, E1660 .